CFAP144 (Homo sapiens): relations recorded in Comparative Toxicogenomics Database

CFAP144 is affected by aristolochic acid A [PMID 33212167]; benzo[a]pyrene [PMID 27901495]; cisplatin [PMID 27392435]; valproic acid [PMID 29154799].